MNXR185804: reaction in the MetaNetX namespace

Reaction: Reduced flavin + O2 + ent-cassa-12,15-dien-2-one = Flavin + ent-3beta-hydroxycassa-12,15-dien-2-one + H2O
Not balanced or not checked.

The same reaction in each source database:
- ModelSEED rxn44580: O2 + Reduced flavin + ent-cassa-12,15-dien-2-one = H2O + H+ + Flavin + ent-3beta-hydroxycassa-12,15-dien-2-one
